Organism: Synechococcus sp. (strain ATCC 27144 / PCC 6301 / SAUG 1402/1) (Anacystis nidulans)

Sub-pathway: CMP-3-deoxy-D-manno-octulosonate from 3-deoxy-D-manno-octulosonate and CTP
Step 1 of 1: 3-deoxy-manno-octulosonate cytidylyltransferase, gene kdsB (syc1810_d), UniProt Q5N120, EC 2.7.7.38
  3-deoxy-alpha-D-manno-oct-2-ulosonate + CTP = CMP-3-deoxy-beta-D-manno-octulosonate + diphosphate [RHEA:23448]
  Location: Cytoplasm
  Evidence for the pathway: by sequence model

Pathway: CMP-3-deoxy-D-manno-octulosonate biosynthesis (nucleotide-sugar biosynthesis) in Synechococcus sp. (strain ATCC 27144 / PCC 6301 / SAUG 1402/1) (Anacystis nidulans).
